A human signalling or metabolic network element (an asterisk marks a variant)

## Definition
Acyl-CoA(n) -- (ACADM,ACADL,ACADVL,ACADS,ACADSB) >> ((ECHS1+HADH),HADHA) >> (ACAA2,HADHB,ACAT1) -> Acyl-CoA(n-2)

## Steps
(1) Acyl-CoA(n) (Acyl-CoA) is converted or moved to Acyl-CoA(n-2) (Acyl-CoA) by (ACADM,ACADL,ACADVL,ACADS,ACADSB), then ((ECHS1+HADH),HADHA) ((ECHS1+HADH), HADHA), then (ACAA2,HADHB,ACAT1).

## Metabolites
- Acyl-CoA (C00040)

## Genes
- ACADM; acyl-CoA dehydrogenase medium chain (GeneID 34)
- ACADL; acyl-CoA dehydrogenase long chain (GeneID 33)
- ACADVL; acyl-CoA dehydrogenase very long chain (GeneID 37)
- ACADS; acyl-CoA dehydrogenase short chain (GeneID 35)
- ACADSB; acyl-CoA dehydrogenase short/branched chain (GeneID 36)
- ECHS1; enoyl-CoA hydratase, short chain 1 (GeneID 1892)
- HADH; hydroxyacyl-CoA dehydrogenase (GeneID 3033)
- HADHA; hydroxyacyl-CoA dehydrogenase trifunctional multienzyme complex subunit alpha (GeneID 3030)
- ACAA2; acetyl-CoA acyltransferase 2 (GeneID 10449)
- HADHB; hydroxyacyl-CoA dehydrogenase trifunctional multienzyme complex subunit beta (GeneID 3032)
- ACAT1; acetyl-CoA acetyltransferase 1 (GeneID 38)

The network described above: beta-Oxidation
KEGG network element N00804, Homo sapiens
Type: Reference

## Network maps
- beta-Oxidation in mitochondria (nt06020)

## Pathways
- Fatty acid degradation (hsa00071)
